ABHD4
Organism: Homo sapiens
Identifier: Q8TB40
Protein name: (Lyso)-N-acylphosphatidylethanolamine lipase

Regulation collected from pathway and interaction resources:
1. AR (Androgen receptor) regulates transcription of ABHD4 [HTRIdb; PMID 20610535]
2. MYC (Myc proto-oncogene protein) regulates transcription of ABHD4 [HTRIdb; PMID 18414489]

Intercellular roles and location: intracellular